Reaction: NADH + oxidized [4Fe-4S]/[3Fe-4S]-[ferredoxin] = reduced [4Fe-4S]/[3Fe-4S]-[ferredoxin] + NAD(+)
Not balanced or not checked.
Compounds:
- NADH (MNXM10; chebi:57945), C21H27N7O14P2, charge -2, SMILES NC(=O)C1=CN([C@@H]2O[C@H](COP(=O)([O-])OP(=O)([O-])OC[C@H]3O[C@@H](N4C=NC5=C4N=CN=C5N)[C@H](O)[C@@H]3O)[C@@H](O)[C@H]2O)C=CC1
- oxidized [4Fe-4S]/[3Fe-4S]-[ferredoxin] (MNXM1563417; rheaG:18796)
- reduced [4Fe-4S]/[3Fe-4S]-[ferredoxin] (MNXM1563420; rheaG:18799)
- NAD(+) (MNXM8; chebi:57540), C21H26N7O14P2, charge -1, SMILES NC(=O)C1=CC=C[N+]([C@@H]2O[C@H](COP(=O)([O-])OP(=O)([O-])OC[C@H]3O[C@@H](N4C=NC5=C4N=CN=C5N)[C@H](O)[C@@H]3O)[C@@H](O)[C@H]2O)=C1

The same reaction in each source database:
- Rhea: reduced [4Fe-4S]/[3Fe-4S]-[ferredoxin] + NAD(+) + H(+) = oxidized [4Fe-4S]/[3Fe-4S]-[ferredoxin] + NADH

Names: ferredoxin--NAD(+) reductase
EC numbers: 1.18.1.3 (ferredoxin--NAD(+) reductase)
Source identifiers: Rhea 76999
MetaNetX MNXR202571
